Ortholog: protein TASOR 2
KEGG ortholog K29005
Symbol: TASOR2

## Genes in model organisms
Homo sapiens (human): TASOR2
